Enzyme: desulfo-A47934 sulfotransferase
EC 2.8.2.36
Class: Transferases > Transferring sulfur-containing groups > Sulfotransferases
Systematic name: 3'-phosphoadenylyl-sulfate:desulfo-A47934 sulfonotransferase
Also called: StaL; 3'-phosphoadenylyl-sulfate:desulfo-A47934 sulfotransferase

Reaction
* 3'-phosphoadenylyl sulfate + desulfo-A47934 = adenosine 3',5'-bisphosphate + A47934

Reactions in KEGG
* 3'-Phosphoadenylyl sulfate + Desulfo-A47934 <=> Adenosine 3',5'-bisphosphate + A47934 (R10655)

Substrates
* 3'-phosphoadenylyl sulfate; desulfo-A47934

Products
* adenosine 3',5'-bisphosphate; A47934

Comment
* The enzyme from the bacterium Streptomyces toyocaensis catalyses the final step in the biosynthesis of the glycopeptide antibiotic A47934, a naturally occuring antibiotic of the vancomycin group.

Orthologs
* desulfo-A47934 sulfotransferase (staL, K21015)

History
* EC 2.8.2.36 created 2014

References
* Lamb SS et al. Biosynthesis of sulfated glycopeptide antibiotics by using the sulfotransferase StaL. Chem Biol 13:171-81 (2006) PMID:16492565
* Shi R et al. Crystal structure of StaL, a glycopeptide antibiotic sulfotransferase from Streptomyces toyocaensis. J Biol Chem 282:13073-86 (2007) PMID:17329243
